Reaction: H2O2 + DL-Dopa <-> 2 H2O + Oxidized donor (SABIO-RK)

Armoracia rusticana: peroxidase (EC 1.11.1.7), PRXC1C (P15233), PRXC1B (P15232). Source: Stereospecificity of horseradish peroxidase (PMID 15653431).
  - H2O2 + DL-Dopa => Oxidized donor + H2O